SORL1: innate immunity interactions
Curated in InnateDB. Organism: Homo sapiens.

- SORL1 interacts with POLR2F (transcriptional regulation; SORL1 dna). chromatin immunoprecipitation assay, lymphocyte, Burkitt lymphoma cell line, PMID 23994473
- ZFP41 interacts with SORL1 (physical association). anti tag coimmunoprecipitation, epithelial cell, embryonic kidney cell line, PMID 26186194